Pathway: lipoprotein biosynthesis (diacylglyceryl transfer)
Organism: Shewanella sp. (strain MR-4)

Class: Protein modification

Member: Phosphatidylglycerol--prolipoprotein diacylglyceryl transferase, gene lgt (Shewmr4_2862), UniProt Q0HG84, EC 2.5.1.145
  L-cysteinyl-[prolipoprotein] + a 1,2-diacyl-sn-glycero-3-phospho-(1'-sn-glycerol) = an S-1,2-diacyl-sn-glyceryl-L-cysteinyl-[prolipoprotein] + sn-glycerol 1-phosphate + H(+) [RHEA:56712]
  Location: Cell inner membrane; Multi-pass membrane protein
  Evidence for the pathway: by sequence model
